CWH43 (SGD:S000000610)
Organism: Saccharomyces cerevisiae S288C
Type: Gene Ontology causal activity model

Annotated activities:
- CWH43 acts in fungal-type cell wall organization [PMID 11427965]
- CWH43 has no recorded molecular function [GO_REF:0000015]
- CWH43 acts in GPI anchor biosynthetic process [PMID 17714445]
- CWH43 acts in GPI anchor metabolic process [PMID 27462707]
Other statements:
- CWH43 (located in cellular bud neck) [PMID 11427965]
- CWH43 (located in cellular bud tip) [PMID 11427965]
- CWH43 (located in endoplasmic reticulum) [PMID 26928762]
- CWH43 (located in plasma membrane) [PMID 11427965]